Organism: Escherichia coli K-12 MG1655
Source: RegulonDB 14.5 (part 2 of 4)
Regulator type: transcription factor
Targets: 283 genes (77 activated, 193 repressed, 11 both)
Site symmetry: inverted-repeat
Sequences: binding site in capitals, flanks in lower case

Regulated transcription units and genes:
- qorA: qorA, putative quinone oxidoreductase 1
    activator when bound to [2Fe-2S] cluster; weak evidence (chip-exo evidence used in manual assertion; high-throughput rna-seq evidence). PMID 37026477
- recN: recN, DNA repair protein RecN
    repressor when bound to [2Fe-2S] cluster, site aatctgattcATCCGAAAGATTACAGTTAtttcaacaca at -144.0 from the first gene; strong evidence (a person inferred or reviewed a computer inference of sequence function based on similarity to a consensus sequence.; chip-exo evidence used in manual assertion; high-throughput rna-seq evidence). PMID 37026477
    repressor when bound to [2Fe-2S] cluster, site cgttcgtgagCTTGAGATTGATTTTCATAgcggcatgac at 54.0 from the first gene; strong evidence (a person inferred or reviewed a computer inference of sequence function based on similarity to a consensus sequence.; chip-exo evidence used in manual assertion; high-throughput rna-seq evidence; chip-seq evidence used in manual assertion). PMID 37026477, 26670385
    repressor when bound to [2Fe-2S] cluster, site gctcggctggTCAAAAAAATTATTCTAATTTtacgccagcc at -93.0 from the first gene; strong evidence (a person inferred or reviewed a computer inference of sequence function based on similarity to a consensus sequence.; high-throughput chip-seq evidence; high-throughput rna-seq evidence). PMID 37240425
- rimO: rimO, ribosomal protein S12 methylthiotransferase RimO
    repressor when bound to [2Fe-2S] cluster; weak evidence (chip-exo evidence used in manual assertion; high-throughput rna-seq evidence). PMID 37026477
- rsxABCDGE-nth: rsxA, SoxR [2Fe-2S] reducing system protein RsxA; rsxB, SoxR [2Fe-2S] reducing system protein RsxB; rsxC, SoxR [2Fe-2S] reducing system protein RsxC; rsxD, SoxR [2Fe-2S] reducing system protein RsxD; rsxG, SoxR [2Fe-2S] reducing system flavoprotein RsxG; rsxE, SoxR [2Fe-2S] reducing system protein RsxE; nth, endonuclease III
    repressor when bound to [2Fe-2S] cluster; weak evidence (chip-exo evidence used in manual assertion; high-throughput rna-seq evidence). PMID 37026477
- nth: nth, endonuclease III
    repressor when bound to [2Fe-2S] cluster, site cactcgcctgCGTGAGAACAATCCTCATCccaccaccga at 48.0 from the first gene; strong evidence (a person inferred or reviewed a computer inference of sequence function based on similarity to a consensus sequence.; chip-exo evidence used in manual assertion; high-throughput rna-seq evidence; chip-seq evidence used in manual assertion). PMID 37026477, 26670385
- sdhCDAB: sdhC, succinate:quinone oxidoreductase, membrane protein SdhC; sdhD, succinate:quinone oxidoreductase, membrane protein SdhD; sdhA, succinate:quinone oxidoreductase, FAD binding protein; sdhB, succinate:quinone oxidoreductase, [Fe-S] cluster binding protein
    activator; weak evidence (chip-exo evidence used in manual assertion; high-throughput rna-seq evidence). PMID 37026477
    repressor; weak evidence (chip-exo evidence used in manual assertion; high-throughput rna-seq evidence). PMID 37026477
- gpr: gpr, L-glyceraldehyde 3-phosphate reductase
    activator when bound to [2Fe-2S] cluster, site atacggattcAGTCCACGATTCTCAtgcaccacca at -476.0 from the first gene; weak evidence (a person inferred or reviewed a computer inference of sequence function based on similarity to a consensus sequence.; high-throughput chip-exo evidence; reverse transcription polymerase chain reaction evidence). PMID 37026477
- hcaR: hcaR, DNA-binding transcriptional dual regulator HcaR
    repressor when bound to [2Fe-2S] cluster, site cggcattggtTGAGAAACGCCTTGAtgctgccgtc at -375.0 from the first gene; strong evidence (a person inferred or reviewed a computer inference of sequence function based on similarity to a consensus sequence.; high-throughput chip-exo evidence; high-throughput rna-seq evidence). PMID 37026477
- hybO: hybO, hydrogenase 2 small subunit
    activator when bound to [2Fe-2S] cluster, site atttctttcgTGAGAATAATTCCTGttctacgttg at -242.0 from the first gene; strong evidence (chip-exo evidence used in manual assertion; a person inferred or reviewed a computer inference of sequence function based on similarity to a consensus sequence.; high-throughput chip-exo evidence; high-throughput rna-seq evidence; chip-seq evidence used in manual assertion). PMID 25222563, 37026477, 26670385
- adhP: adhP, ethanol dehydrogenase / alcohol dehydrogenase
    repressor when bound to [2Fe-2S] cluster, site actgggtagtGGCGAATAAATCTCAtttgcctcac at -53.0 from the first gene; strong evidence (chip-exo evidence used in manual assertion; a person inferred or reviewed a computer inference of sequence function based on similarity to a consensus sequence.; high-throughput chip-exo evidence; high-throughput chip-seq evidence; high-throughput rna-seq evidence; chip-seq evidence used in manual assertion). PMID 25222563, 37026477, 37240425, 26670385
- maeB: maeB, malate dehydrogenase (oxaloacetate-decarboxylating) (NADP+)
    repressor when bound to [2Fe-2S] cluster, site atcctggggaTGATAATGGCGAATGgactcaatat at -361.0 from the first gene; strong evidence (a person inferred or reviewed a computer inference of sequence function based on similarity to a consensus sequence.; high-throughput chip-exo evidence; high-throughput rna-seq evidence). PMID 37026477
- yobD: yobD, DUF986 domain-containing inner membrane protein YobD
    activator when bound to [2Fe-2S] cluster, site ttcgtcggatTGATTGTCATTCTTAtctataacaa at 164.0 from the first gene; strong evidence (a person inferred or reviewed a computer inference of sequence function based on similarity to a consensus sequence.; high-throughput chip-exo evidence; high-throughput rna-seq evidence; chip-seq evidence used in manual assertion). PMID 37026477, 26670385
- manXYZ-yobD: manX, mannose-specific PTS enzyme IIAB component; manY, mannose-specific PTS enzyme IIC component; manZ, mannose-specific PTS enzyme IID component; yobD, DUF986 domain-containing inner membrane protein YobD
    activator when bound to [2Fe-2S] cluster; weak evidence (high-throughput chip-exo evidence; high-throughput rna-seq evidence). PMID 37026477
- map: map, methionine aminopeptidase
    repressor when bound to [2Fe-2S] cluster, site ttggcgaaatTCAGAATGATTCTCAatttgcccgg at -84.0 from the first gene; strong evidence (a person inferred or reviewed a computer inference of sequence function based on similarity to a consensus sequence.; high-throughput chip-exo evidence; high-throughput rna-seq evidence; chip-seq evidence used in manual assertion). PMID 37026477, 26670385
- mdtL: mdtL, efflux pump MdtL
    repressor when bound to [2Fe-2S] cluster, site cggacctgttTAAGATTGATAACTCccacggcggg at -431.0 from the first gene; strong evidence (a person inferred or reviewed a computer inference of sequence function based on similarity to a consensus sequence.; high-throughput chip-exo evidence; high-throughput rna-seq evidence). PMID 37026477
- tauABC: tauA, taurine ABC transporter periplasmic binding protein; tauB, taurine ABC transporter ATP binding subunit; tauC, taurine ABC transporter membrane subunit
    repressor when bound to [2Fe-2S] cluster, site tatgcgagtgATTGAGAATGATACAGTGAtatatacaat at -283.0 from the first gene; weak evidence (chip-exo evidence used in manual assertion; high-throughput rna-seq evidence). PMID 37026477
- fecE: fecE, ferric citrate ABC transporter ATP binding subunit
    repressor when bound to [2Fe-2S] cluster, site ttggcgtgctGACCGCCATTATCGGTGCGCCGTGGTTTGTCTGgttgcttgtg at -39.0 from the first gene; strong evidence (a person inferred or reviewed a computer inference of sequence function based on similarity to a consensus sequence.; high-throughput chip-exo evidence; high-throughput rna-seq evidence). PMID 37026477
- fecR: fecR, ferric citrate regulator FecR
    repressor when bound to [2Fe-2S] cluster, site ctgcgttcagCTTCCCACTGGTATGCCGTGCTAAGCGGCGAGCGcgtcagccca at 62.5 from the first gene; strong evidence (a person inferred or reviewed a computer inference of sequence function based on similarity to a consensus sequence.; high-throughput chip-exo evidence; high-throughput rna-seq evidence). PMID 37026477
- feoA: feoA, Fe(2+) transport protein A
    repressor when bound to [2Fe-2S] cluster, site gttgattattTAATCTCTCCTTTGTtggcaaatca at -88.0 from the first gene; strong evidence (chip-exo evidence used in manual assertion; a person inferred or reviewed a computer inference of sequence function based on similarity to a consensus sequence.; high-throughput chip-exo evidence; high-throughput rna-seq evidence; chip-seq evidence used in manual assertion). PMID 25222563, 37026477, 26670385
- tqsA: tqsA, autoinducer 2 exporter
    activator, site aacgtgcgatTGACAGTGTTTCTCAttatctggtg at 576.0 from the first gene; strong evidence (a person inferred or reviewed a computer inference of sequence function based on similarity to a consensus sequence.; chip-exo evidence used in manual assertion; high-throughput rna-seq evidence; chip-seq evidence used in manual assertion). PMID 37026477, 26670385
- udp: udp, uridine phosphorylase
    activator when bound to [2Fe-2S] cluster; weak evidence (chip-exo evidence used in manual assertion; high-throughput rna-seq evidence). PMID 37026477
- ugpB: ugpB, sn-glycerol 3-phosphate ABC transporter periplasmic binding protein
    repressor when bound to [2Fe-2S] cluster; weak evidence (chip-exo evidence used in manual assertion; high-throughput rna-seq evidence). PMID 37026477
- ugpA: ugpA, sn-glycerol 3-phosphate ABC transporter membrane subunit UgpA
    repressor when bound to [2Fe-2S] cluster; weak evidence (chip-exo evidence used in manual assertion; high-throughput rna-seq evidence). PMID 37026477
- ugpE: ugpE, sn-glycerol 3-phosphate ABC transporter membrane subunit UgpE
    repressor when bound to [2Fe-2S] cluster, site tgcgttaccaATGATTGAGAACCGTCCGTggctgacgat at 9.0 from the first gene; strong evidence (a person inferred or reviewed a computer inference of sequence function based on similarity to a consensus sequence.; chip-exo evidence used in manual assertion; high-throughput rna-seq evidence). PMID 37026477
- uxaB (promoter uxaBp, sigma70): uxaB, tagaturonate reductase
    activator, site tccgtggcctGAATGAGAAGGGGGAagcggtcagc at 275.0 from the transcription start; strong evidence (a person inferred or reviewed a computer inference of sequence function based on similarity to a consensus sequence.; chip-exo evidence used in manual assertion; high-throughput rna-seq evidence). PMID 37026477
    activator when bound to [2Fe-2S] cluster, site cggcgtattaAAGTTTGCTAACCTGTCGTaccaattcaa at -14.0 from the transcription start; strong evidence (a person inferred or reviewed a computer inference of sequence function based on similarity to a consensus sequence.; chip-exo evidence used in manual assertion; high-throughput rna-seq evidence). PMID 37026477
- fepA-entD: fepA, ferric enterobactin outer membrane transporter; entD, phosphopantetheinyl transferase EntD
    repressor when bound to [2Fe-2S] cluster, site atgacgaccaTGCCCGACAGTTGCAATTCGTGGCAAAAATGCAggaataaaac at -28.0 from the first gene; strong evidence (a person inferred or reviewed a computer inference of sequence function based on similarity to a consensus sequence.; high-throughput chip-exo evidence; high-throughput rna-seq evidence). PMID 25222563, 37026477, 37240425
- uxaC: uxaC, D-glucoronate/D-galacturonate isomerase
    activator when bound to [2Fe-2S] cluster, site ctctggaaatTGGTGTGATAACTTTGTCAgcatcgcacc at -58.0 from the first gene; strong evidence (a person inferred or reviewed a computer inference of sequence function based on similarity to a consensus sequence.; chip-exo evidence used in manual assertion; high-throughput rna-seq evidence). PMID 37026477
- fhuACDB: fhuA, ferrichrome outer membrane transporter/phage receptor; fhuC, Fe(3+) hydroxamate ABC transporter ATP binding subunit; fhuD, Fe(3+) hydroxamate ABC transporter periplasmic binding protein; fhuB, Fe(3+) hydroxamate ABC transporter membrane subunit
    repressor when bound to [2Fe-2S] cluster, site agaaagacagCGACGGTGTAGCCGGTTGGATCAAGGATATGTTTGGtagtaattaa at -247.0 from the first gene; weak evidence (chip-exo evidence used in manual assertion; high-throughput chip-exo evidence; high-throughput rna-seq evidence). PMID 25222563, 37026477
    repressor when bound to [2Fe-2S] cluster, site cgaatattatCTTATCTTTATAATAATCATTctcgtttacg at -52.0 from the first gene; strong evidence (a person inferred or reviewed a computer inference of sequence function based on similarity to a consensus sequence.; chip-exo evidence used in manual assertion; high-throughput rna-seq evidence; chip-seq evidence used in manual assertion). PMID 25222563, 26670385
- glnLG: glnL, protein histidine kinase NtrB; glnG, DNA-binding transcriptional dual regulator NtrC
    activator when bound to [2Fe-2S] cluster, site cgacgcaaatGCGTCTTATCCGgcctacacgg at -193.0 from the first gene; weak evidence (high-throughput chip-exo evidence; chip-seq evidence used in manual assertion; high-throughput rna-seq evidence). PMID 37026477, 37240425
- waaL: waaL, O-antigen ligase
    repressor when bound to [2Fe-2S] cluster; weak evidence (chip-exo evidence used in manual assertion; high-throughput rna-seq evidence). PMID 37026477
- ybaN: ybaN, DUF454 domain-containing inner membrane protein YbaN
    repressor when bound to [2Fe-2S] cluster, site cctcaatgaaAATGATAATTGTTATGCTAaagtagccac at -43.0 from the first gene; strong evidence (chip-exo evidence used in manual assertion; a person inferred or reviewed a computer inference of sequence function based on similarity to a consensus sequence.; chip-seq evidence used in manual assertion; high-throughput rna-seq evidence). PMID 25222563, 37026477, 37240425, 26670385
- dppBCDF: dppB, dipeptide ABC transporter membrane subunit DppB; dppC, dipeptide ABC transporter membrane subunit DppC; dppD, dipeptide ABC transporter ATP binding subunit DppD; dppF, dipeptide ABC transporter ATP binding subunit DppF
    activator when bound to [2Fe-2S] cluster, site gtattgaattTGCACGATTTTGtaggccggat at -212.0 from the first gene; strong evidence (a person inferred or reviewed a computer inference of sequence function based on similarity to a consensus sequence.; high-throughput chip-exo evidence; high-throughput rna-seq evidence). PMID 37026477
- cirA: cirA, ferric catecholate outer membrane transporter CirA
    repressor when bound to [2Fe-2S] cluster, site tcccgcagaaCGATAAGAAATAAGTttcctccctt at -299.0 from the first gene; strong evidence (chip-exo evidence used in manual assertion; a person inferred or reviewed a computer inference of sequence function based on similarity to a consensus sequence.; high-throughput chip-exo evidence; high-throughput rna-seq evidence; chip-seq evidence used in manual assertion). PMID 25222563, 37026477, 26670385
- ybiU: ybiU, DUF1479 domain-containing protein YbiU
    repressor when bound to [2Fe-2S] cluster; weak evidence (chip-exo evidence used in manual assertion; high-throughput rna-seq evidence). PMID 37026477
- ortT: ortT, orphan toxin OrtT
    repressor when bound to [2Fe-2S] cluster, site taagaaaatcCGCAATAATACTCATTCTGaagatggata at -132.0 from the first gene; strong evidence (a person inferred or reviewed a computer inference of sequence function based on similarity to a consensus sequence.; chip-exo evidence used in manual assertion; high-throughput rna-seq evidence; chip-seq evidence used in manual assertion). PMID 37026477, 26670385
- yddAB: yddA, ABC transporter family protein YddA; yddB, putative TonB-dependent receptor YddB
    repressor when bound to [2Fe-2S] cluster, site cttcagtgttGTTAATCATTATTATCCTCgccatgatcc at 107.0 from the first gene; strong evidence (chip-exo evidence used in manual assertion; a person inferred or reviewed a computer inference of sequence function based on similarity to a consensus sequence.; high-throughput rna-seq evidence; chip-seq evidence used in manual assertion). PMID 25222563, 37026477, 26670385
- ydiE: ydiE, PF10636 family protein YdiE
    repressor when bound to [2Fe-2S] cluster, site taatattgatAATAAGAATCATTGTTATAtcaattatta at -29.0 from the first gene; strong evidence (chip-exo evidence used in manual assertion; a person inferred or reviewed a computer inference of sequence function based on similarity to a consensus sequence.; high-throughput chip-seq evidence; high-throughput rna-seq evidence; chip-seq evidence used in manual assertion). PMID 25222563, 37026477, 37240425, 26670385
- selO: selO, protein adenylyltransferase SelO
    repressor when bound to [2Fe-2S] cluster, site gaagatttttTTGGAGAATCTTTATCATTctgattgcta at -755.0 from the first gene; strong evidence (a person inferred or reviewed a computer inference of sequence function based on similarity to a consensus sequence.; chip-exo evidence used in manual assertion; high-throughput rna-seq evidence; chip-seq evidence used in manual assertion). PMID 37026477, 26670385
- tcyN: tcyN, cystine ABC transporter ATP binding subunit
    repressor when bound to [2Fe-2S] cluster; weak evidence (chip-exo evidence used in manual assertion; high-throughput rna-seq evidence). PMID 37026477
- yejG: yejG, protein YejG
    repressor when bound to [2Fe-2S] cluster, site tttgccgggaTGTTCTCATTCTTAAGCGCcggaccgttt at -829.0 from the first gene; strong evidence (a person inferred or reviewed a computer inference of sequence function based on similarity to a consensus sequence.; chip-exo evidence used in manual assertion; high-throughput rna-seq evidence). PMID 37026477
- yfcV: yfcV, putative fimbrial protein YfcV
    activator when bound to [2Fe-2S] cluster, site ataatgtctgTTTGACACTCATTATCATTtattaataca at -474.0 from the first gene; strong evidence (a person inferred or reviewed a computer inference of sequence function based on similarity to a consensus sequence.; chip-exo evidence used in manual assertion; high-throughput rna-seq evidence; chip-seq evidence used in manual assertion). PMID 37026477, 26670385
- pdeF: pdeF, cyclic di-GMP phosphodiesterase PdeF
    activator when bound to [2Fe-2S] cluster, site taacggctaaTTTTATTATCATTATCATTctctgttggg at 281.0 from the first gene; strong evidence (a person inferred or reviewed a computer inference of sequence function based on similarity to a consensus sequence.; chip-exo evidence used in manual assertion; high-throughput rna-seq evidence; chip-seq evidence used in manual assertion). PMID 37026477, 26670385
- yhcC: yhcC, radical SAM family oxidoreductase YhcC
    activator when bound to [2Fe-2S] cluster; weak evidence (chip-exo evidence used in manual assertion; high-throughput rna-seq evidence). PMID 37026477
- yhjE: yhjE, putative transporter YhjE
    repressor when bound to [2Fe-2S] cluster; weak evidence (chip-exo evidence used in manual assertion; high-throughput rna-seq evidence). PMID 37026477
- yihN: yihN, putative transporter YihN
    activator when bound to [2Fe-2S] cluster, site ccgcgcagatACACCATGTCATTCTCACTcattgcgaca at 229.0 from the first gene; strong evidence (a person inferred or reviewed a computer inference of sequence function based on similarity to a consensus sequence.; chip-exo evidence used in manual assertion; high-throughput rna-seq evidence). PMID 37026477
- yihX: yihX, α-D-glucose-1-phosphate phosphatase YihX
    activator when bound to [2Fe-2S] cluster, site attccgctggCATCGCTTAAGAAGAGTTTtcatatgggg at 103.0 from the first gene; strong evidence (a person inferred or reviewed a computer inference of sequence function based on similarity to a consensus sequence.; chip-exo evidence used in manual assertion; high-throughput rna-seq evidence; chip-seq evidence used in manual assertion). PMID 37026477, 26670385
- yjbJ: yjbJ, putative stress response protein YjbJ
    repressor when bound to [2Fe-2S] cluster; weak evidence (chip-exo evidence used in manual assertion; high-throughput rna-seq evidence). PMID 37026477
- yjiR: yjiR, fused putative DNA-binding transcriptional regulator/putative aminotransferase YjiR
    repressor when bound to [2Fe-2S] cluster, site tataatttcaAATGAAAATAAATCTCAAAcaatcaaaaa at -628.0 from the first gene; strong evidence (a person inferred or reviewed a computer inference of sequence function based on similarity to a consensus sequence.; chip-exo evidence used in manual assertion; high-throughput rna-seq evidence; chip-seq evidence used in manual assertion). PMID 37026477, 26670385
- yjjZ: yjjZ, DUF1435 domain-containing protein YjjZ
    repressor when bound to [2Fe-2S] cluster, site ggatagtaatCTAAATGATAATGATTGCTaatcatagcg at -116.0 from the first gene; strong evidence (chip-exo evidence used in manual assertion; a person inferred or reviewed a computer inference of sequence function based on similarity to a consensus sequence.; gene expression analysis; high-throughput rna-seq evidence; chip-seq evidence used in manual assertion). PMID 11101675, 12475930, 25222563, 32576675, 32813023, 37026477, 37240425, 26670385
- pqqU: pqqU, pyrroloquinoline quinone outer membrane transporter
    repressor when bound to [2Fe-2S] cluster, site tcttgttataAATGGGAATGGTAATCATTattttctcaa at -151.0 from the first gene; strong evidence (chip-exo evidence used in manual assertion; a person inferred or reviewed a computer inference of sequence function based on similarity to a consensus sequence.; high-throughput chip-seq evidence; high-throughput rna-seq evidence; chip-seq evidence used in manual assertion). PMID 37026477, 37240425, 26670385, 25222563
- yncE: yncE, PQQ-like domain-containing protein YncE
    repressor when bound to [2Fe-2S] cluster, site ttgagaaaatAATGATTACCATTCCCATTtataacaaga at -91.0 from the first gene; strong evidence (chip-exo evidence used in manual assertion; a person inferred or reviewed a computer inference of sequence function based on similarity to a consensus sequence.; high-throughput chip-seq evidence; high-throughput rna-seq evidence; chip-seq evidence used in manual assertion). PMID 25222563, 37026477, 37240425, 26670385
- yojI: yojI, ABC transporter family protein / microcin J25 efflux protein
    repressor when bound to [2Fe-2S] cluster, site aaaaaagaatAAAAATAAGAATTATTATTgctgtgcgcg at -68.0 from the first gene; strong evidence (chip-exo evidence used in manual assertion; a person inferred or reviewed a computer inference of sequence function based on similarity to a consensus sequence.; high-throughput chip-seq evidence; high-throughput rna-seq evidence; chip-seq evidence used in manual assertion). PMID 25222563, 37026477, 37240425, 26670385
- yqeC: yqeC, uncharacterized protein YqeC
    activator when bound to [2Fe-2S] cluster; weak evidence (chip-exo evidence used in manual assertion; high-throughput rna-seq evidence). PMID 37026477
- yqeB: yqeB, XdhC-CoxI family protein YqeB
    activator when bound to [2Fe-2S] cluster; weak evidence (chip-exo evidence used in manual assertion; high-throughput rna-seq evidence). PMID 37026477
- yqhD-dkgA: yqhD, NADPH-dependent aldehyde reductase YqhD; dkgA, methylglyoxal reductase DkgA
    activator when bound to [2Fe-2S] cluster, site aggttttcggTGTATTTATTCTCAATCCGtttcagcacg at -797.0 from the first gene; strong evidence (a person inferred or reviewed a computer inference of sequence function based on similarity to a consensus sequence.; chip-exo evidence used in manual assertion; high-throughput rna-seq evidence; chip-seq evidence used in manual assertion). PMID 37026477, 26670385
- zapB: zapB, cell division factor ZapB
    activator when bound to [2Fe-2S] cluster, site attagaagtgTTTGAGAAACTGGAAGCAAaagtacagca at 30.0 from the first gene; strong evidence (chip-exo evidence used in manual assertion; a person inferred or reviewed a computer inference of sequence function based on similarity to a consensus sequence.; high-throughput rna-seq evidence). PMID 25222563, 37026477
- bfr: bfr, bacterioferritin
    activator when bound to [2Fe-2S] cluster, site tatttctattCTTTGCTTAAAAAAGAGTCtttccgtaat at -338.0 from the first gene; strong evidence (a person inferred or reviewed a computer inference of sequence function based on similarity to a consensus sequence.; chip-seq evidence used in manual assertion; electrophoretic mobility shift assay with purified protein evidence; high-throughput rna-seq evidence). PMID 37240425, 26670385
- tisB: tisB, membrane-depolarizing toxin TisB
    repressor when bound to [2Fe-2S] cluster, site cgttttgtccAAATATTACTGTTTATTTATAcagtaaactt at -250.0 from the first gene; strong evidence (a person inferred or reviewed a computer inference of sequence function based on similarity to a consensus sequence.; chip-seq evidence used in manual assertion; high-throughput rna-seq evidence). PMID 37240425
- rmuC: rmuC, putative recombination limiting protein RmuC
    repressor when bound to [2Fe-2S] cluster; weak evidence (chip-seq evidence used in manual assertion; high-throughput rna-seq evidence). PMID 37240425
- bglJ: bglJ, DNA-binding transcriptional regulator BglJ
    repressor when bound to [2Fe-2S] cluster; weak evidence (chip-seq evidence used in manual assertion; high-throughput rna-seq evidence). PMID 37240425
- araF: araF, arabinose ABC transporter periplasmic binding protein
    activator when bound to [2Fe-2S] cluster, site gcggcctattGACTGGTTAAAAAGAAGACatcccgcatg at -318.0 from the first gene; strong evidence (a person inferred or reviewed a computer inference of sequence function based on similarity to a consensus sequence.; high-throughput chip-seq evidence; high-throughput rna-seq evidence). PMID 37240425
- argR: argR, DNA-binding transcriptional dual regulator ArgR
    repressor when bound to [2Fe-2S] cluster, site aacatcaattTGATAACAATTAATTTACTTTtaagcagaat at -178.0 from the first gene; strong evidence (a person inferred or reviewed a computer inference of sequence function based on similarity to a consensus sequence.; high-throughput chip-seq evidence; high-throughput rna-seq evidence). PMID 37240425
- fepE: fepE, polysaccharide co-polymerase family protein FepE
    repressor when bound to [2Fe-2S] cluster, site ttgatttataGGTTTGATGAATATTTCTCTTaaatagagtg at -138.0 from the first gene; strong evidence (automated inference based on similarity to consensus sequences; high-throughput chip-seq evidence; high-throughput rna-seq evidence). PMID 37240425
- ftnA: ftnA, ferritin iron storage protein
    activator when bound to [2Fe-2S] cluster, site aggggatcttCGCTGATTAAAGAAATAGCggtaatgcgt at -136.0 from the first gene; strong evidence (chip-exo evidence used in manual assertion; a person inferred or reviewed a computer inference of sequence function based on similarity to a consensus sequence.; high-throughput chip-seq evidence; high-throughput rna-seq evidence; luciferase reporter gene assay evidence; chip-seq evidence used in manual assertion). PMID 25222563, 37240425, 40259687, 26670385
- hscA: hscA, [Fe-S] cluster biosynthesis chaperone HscA
    activator when bound to [2Fe-2S] cluster, site gacaccgcgtTCCTGATGGAACAGTTGGAgctgcgcgaa at -252.0 from the first gene; strong evidence (a person inferred or reviewed a computer inference of sequence function based on similarity to a consensus sequence.; high-throughput chip-seq evidence; high-throughput rna-seq evidence). PMID 37240425
- dapB: dapB, 4-hydroxy-tetrahydrodipicolinate reductase
    repressor, site gtttatcattAATTTCTAATTATCAGCGTTTttggctggcg at -82.0 from the first gene; strong evidence (a person inferred or reviewed a computer inference of sequence function based on similarity to a consensus sequence.; chip-seq evidence used in manual assertion; high-throughput rna-seq evidence). PMID 37240425
- lysP: lysP, lysine:H+ symporter
    repressor when bound to [2Fe-2S] cluster, site tcgcgcctcaTTTTTAAGATGGATAGCATTTttgtatggtt at -15.0 from the first gene; strong evidence (a person inferred or reviewed a computer inference of sequence function based on similarity to a consensus sequence.; high-throughput chip-seq evidence; high-throughput rna-seq evidence). PMID 37240425
- mdh: mdh, malate dehydrogenase
    repressor when bound to [2Fe-2S] cluster, site attctgcttaAAAGTAAATTAATTGTTATCAaattgatgtt at -257.0 from the first gene; strong evidence (a person inferred or reviewed a computer inference of sequence function based on similarity to a consensus sequence.; high-throughput chip-seq evidence; high-throughput rna-seq evidence). PMID 37240425
- mglB: mglB, D-galactose/methyl-galactoside ABC transporter periplasmic binding protein
    activator when bound to [2Fe-2S] cluster, site cctcgtgccaGCCACTGTTTTATGCCGACgttagtgcgt at -365.0 from the first gene; strong evidence (a person inferred or reviewed a computer inference of sequence function based on similarity to a consensus sequence.; high-throughput chip-seq evidence; high-throughput rna-seq evidence). PMID 37240425
- mqo: mqo, malate:quinone oxidoreductase
    repressor when bound to [2Fe-2S] cluster, site ttaatcaacgAAATTATAATGTTTCTAAAATtagaatataa at -119.0 from the first gene; strong evidence (a person inferred or reviewed a computer inference of sequence function based on similarity to a consensus sequence.; high-throughput chip-seq evidence; high-throughput rna-seq evidence). PMID 37240425
- narU: narU, nitrate/nitrite transporter NarU
    activator when bound to [2Fe-2S] cluster, site cgctttcttaTCTATTCTTTCAATCAGCActtcacccaa at -108.0 from the first gene; strong evidence (a person inferred or reviewed a computer inference of sequence function based on similarity to a consensus sequence.; high-throughput chip-seq evidence; high-throughput rna-seq evidence). PMID 37240425
- nrdH: nrdH, glutaredoxin-like protein NrdH
    repressor when bound to [2Fe-2S] cluster, site gcaaatcgtaGTGCAAAAATGATAATAAATAcgcgtctttg at -238.0 from the first gene; strong evidence (a person inferred or reviewed a computer inference of sequence function based on similarity to a consensus sequence.; high-throughput chip-seq evidence; high-throughput rna-seq evidence). PMID 37240425
- oppF: oppF, murein tripeptide ABC transporter / oligopeptide ABC transporter ATP binding subunit OppF
    activator when bound to [2Fe-2S] cluster, site tattctatcgGTTTGCTCAACGCGGTGCCgcgtctcgat at -202.0 from the first gene; strong evidence (a person inferred or reviewed a computer inference of sequence function based on similarity to a consensus sequence.; high-throughput chip-seq evidence; high-throughput rna-seq evidence). PMID 37240425

Regulon: Fur regulon
The transcriptional activator FUR, for "Ferric Uptake Regulation," is capable of controlling its own synthesis and controls the transcription of genes involved in iron homeostasis and a minor sigma factor that initiates transcription of ferric citrate transport genes in response to the presence of periplasmic iron(III) dicitrate. This regulator also participates in the regulation of transcription of many other genes involved in different cellular functions, including the following: flagellum chemotaxis methionine biosynthesis acid and oxidative stresses metal ion stress resistance to cobalt and nickel [] the tricarboxylic acid cycle glycolysis and gluconeogenesis respiration porins purine metabolism 2,3-dihydroxybenzoate biosynthesis and phage DNA packaging. Based on transcriptome analysis, expression levels of a set of genes regulated by Fur change substantially in response to antibiotic treatment [] Iron homeostasis influences the evolution of ciprofloxacin resistance [] FUR is a transcriptional repressor but also can be an activator; the positive regulation of this regulator is mediated by the indirect effect of RhyB, which is an antisense small RNA FUR is a sensor of the concentration of intracellular iron, and the genetic repression occurs when the physiological inducer, iron (Fe2+), binds to FUR.
Encoded by: fur
Also called: Fur
Active forms: Fur, [2Fe-2S] cluster DNA-binding transcriptional dual regulator
Effectors that activate it: Fe2+
Effectors bound in the interactions listed: [2Fe-2S] cluster
